# moesin
KEGG ortholog K05763
Symbol: MSN

[Pathways]
IgSF CAM signaling (map04517)
Tight junction (map04530)
Leukocyte transendothelial migration (map04670)
Regulation of actin cytoskeleton (map04810)
Measles (map05162)
Proteoglycans in cancer (map05205)

[Diseases]
Combined immunodeficiency (H00093)

[Functional classification]
KEGG Orthology (KO) > Brite Hierarchies > Protein families: signaling and cellular processes > Cytoskeleton proteins
KEGG Orthology (KO) > Brite Hierarchies > Protein families: signaling and cellular processes > Exosome
Cytoskeleton proteins > Eukaryotic cytoskeleton proteins > Actin filaments / Microfilaments > Actin-binding proteins > Ezrin/Radixin/Moesin
Exosome > Exosomal proteins > Proteins found in most exosomes

[Genes in model organisms]
Homo sapiens (human): MSN
Mus musculus (house mouse): Msn
Rattus norvegicus (rat): Msn
Danio rerio (zebrafish): msna, msnb

[Cross-references]
TC: 8.A.25.1

[References]
Henning MS et al. PDZD8 is a novel moesin-interacting cytoskeletal regulatory protein that suppresses infection by herpes simplex virus type 1. Virology 415:114-21 (2011) doi:10.1016/j.virol.2011.04.006
Lankes WT and Furthmayr H. Moesin: a member of the protein 4.1-talin-ezrin family of proteins. Proc Natl Acad Sci U S A 88:8297-301 (1991) PMID:1924289
